SynGO synapse annotation of Cbln2
GO-CAM causal activity model. Organism: Mus musculus.
Rationale: Nrxn1/3 - Cbln1/2 trans-synaptic signaling complexes differentially control NMDA- and AMPA-receptors in different synapses in diverse neural circuits without regulating synapse or spine formation. The Neurexin alternative splicing site 4 (SS4) is critical to these signaling pathways. Summary of paper figures; Figure 1: Constitutive Cbln2 deletion increases AMPAR-EPSCs and suppresses NMDAR-EPSCs at CA1→subiculum synapses formed on both burst- and regular-spiking subiculum neurons, and additionally blocks NMDAR-dependent LTP in regular-spiking neurons without affecting cAMP-dependent LTP in burst-spiking neurons. Figure 2: Constitutive Cbln2 deletion impairs contextual memory in the two-chamber avoidance test. Figure 3: Constitutive Cbln2 deletion does not alter the overall synapse density in the subiculum. Figure 4: Constitutive Cbln2 deletion occludes regulation of postsynaptic AMPAR- and NMDAR-EPSCs by presynaptic Nrxn1SS4+ and Nrxn3SS4+, respectively. Figure 5: Cbln1 and Cbln2 double KO in the subiculum phenocopies the Cbln2 single KO at CA1→subiculum synapses. Figure 6: Nrxn1SS4+ - Cbln2 signaling controls NMDAR-EPSCs but not AMPAR-EPSCs in the PFC, whereas Nrxn3SS4+-Cbln2 signaling does not regulate either AMPAR- or NMDAR-EPSCs in the PFC. Figure 7: Constitutive Cbln2 deletion does not alter the overall synapse density in the PFC. Figure 8: Nrxn3SS4+ - Cbln1 signaling controls AMPAR-EPSCs in the cerebellum, but in this brain region Nrxn1SS4+ - Cbln1 signaling has no effect.. Experimental description: M&M: "The Cbln1 conditional KO and Cbln2 conditional/constitutive KO mouse lines were described in Seigneur and Südhof, 2017. SS4 +conditional knockin (cKI) mice of Nrxn1 and Nrxn3 were described previously (Aoto et al., 2013; Dai et al., 2019; Dai et al., 2021). All mice above were maintained on a mixed C57BL/6/SV129/CD1 (wild type) background."
Gene products: Cbln2

Annotated activities:
1. activity of Cbln2 [PMID 36205393]
   part of: trans-synaptic signaling, modulating synaptic transmission (occurs in glutamatergic synapse (part of cerebral cortex)) [PMID 36205393]
2. activity of Cbln2 [PMID 36205393]
   part of: trans-synaptic signaling, modulating synaptic transmission (occurs in glutamatergic synapse (part of hippocampal formation)) [PMID 36205393]